glmS regulon
Clostridium cellulolyticum H10, RegPrecise 3

Biological process: Amino sugar metabolism
Effector: Glucosamine-6-phosphate
Regulator family: RF00234
Regulog: glmS - Clostridiaceae
Regulator type: RNA regulatory element
Size: 1 genes in 1 operons
Method: comparative genomics reconstruction; positions are relative to the first gene's start codon

Regulated operons:
- glmS. Element: GAATTAAAAAGGCGC... at -432 (score 82.8). Genes: glmS (Ccel_1205): Glucosamine--fructose-6-phosphate aminotransferase [isomerizing] (EC 2.6.1.16).
